glutathione redox reactions II

Organism: Mus musculus
Source: MouseCyc (gene list; steps from MetaCyc)

Steps:
1. 2 glutathione + an oxidized glutaredoxin => glutathione disulfide + a reduced glutaredoxin (EC 1.8.4; PRODISULFREDUCT-A-RXN; spontaneous)
2. a protein with a disulfide bond + a reduced glutaredoxin => a protein with reduced L-cysteine residues + an oxidized glutaredoxin (EC 1.8.4; RXN0-7271)

Genes (1): Gsr

Identifier: GLUT-REDOX-PWY
Pathway class: Reductant Biosynthesis
Expected taxonomic range: Eukaryota; Bacteria
References: PMID 9571241, 11544348

Summary (from the reference record of this pathway):
General Background

Thiols play several major roles in the cell; they help maintain the redox balance, keep a reduced environment, fight reactive oxygen and nitrogen species, and they are involved in the detoxification of many other toxins and stress-inducing factors (see glutathione-mediated detoxification I). In most organisms, the major thiol is the tripeptide glutathione (γ-Glu-Cys-Gly, known as GSH), whose intracellular concentration ranges from 0.5-10 mM (see γ-glutamyl cycle).

Most of the glutathione pool is kept in its reduced form. For example, in Escherichia coli, the ratio of reduced to oxidized glutathione is 200:1 [PMID 11544348]. The functionality of GSH largely depends on its being in a reduced form.

About This Pathway

Oxidative damage to proteins often results in the formation of mixed disulfides within the polypetides. A primary defense against this damage is mediated by the action of GSH-dependent thiol-disulfide oxidoreductases, also called thioltransferases and best known as glutaredoxins (Grx). These proteins reduce the protein disulfide groups back to their native form [PMID 9571241] (an example for these proteins is reduced glutaredoxin 1 from Escherichia coli).

The glutaredoxins, which are oxidized during this process, are reduced back to active form with electrons that are donated by reduced GSH molecules. In this reaction, two molecules of the reduced form GSH are oxidized, condensing into the single molecule glutathione disulfide. The disulfide is reduced back into two individual GSH molecules by the action of the enzyme glutathione reductase.

Another redox cycle involving glutathione, which is found in eukaryotic organisms, is described in glutathione-peroxide redox reactions.
